Triflupromazine
Rattus norvegicus, Comparative Toxicogenomics Database, MeSH D014273

Effects on cell and tissue processes:
- Triflupromazine results in increased positive regulation of cell death, in Liver, Cell Line, Tumor (PMID 25686698)
- Triflupromazine results in decreased positive regulation of mitochondrial membrane potential, in Liver, Cell Line, Tumor (PMID 25686698)
- Triflupromazine results in decreased regulation of plasma membrane organization, in Liver, Cell Line, Tumor (PMID 25686698)
